MNXR162853: Triacylglycerol acylhydrolase (14:0/20:5(5Z,8Z,11Z,14Z,17Z)/20:4(5Z,8Z,11Z,14Z))

Reaction: 1,2-Diacyl-sn-glycerol(14:0/20:5(5Z,8Z,11Z,14Z,17Z)) (MNXM1091508) + (5Z,8Z,11Z,14Z)-eicosatetraenoate (MNXM1107770) = Triacylglycerol (14:0/20:5(5Z,8Z,11Z,14Z,17Z)/20:4(5Z,8Z,11Z,14Z)) (MNXM1094168) + H2O (WATER)
Not balanced or not checked.

The same reaction in each source database:
- BiGG TAGAH_MYRS_EPA_ARA_c (Triacylglycerol acylhydrolase (14:0/20:5(5Z,8Z,11Z,14Z,17Z)/20:4(5Z,8Z,11Z,14Z))): H+ + Arachidonic acid + 1,2-Diacyl-sn-glycerol(14:0/20:5(5Z,8Z,11Z,14Z,17Z)) = H2O H2O + Triacylglycerol (14:0/20:5(5Z,8Z,11Z,14Z,17Z)/20:4(5Z,8Z,11Z,14Z))
